SBML model, repository LucaSforza/sbml2sim: Cooperation of PDCL (PhLP1) and TRiC/CCT in G-protein beta folding

Organism: Homo sapiens
Publication: PMID 16717095, PMID 23637185, PMID 15889144, PMID 25675501, PMID 19376773, PMID 25659125, PMID 26613416, PMID 16702223, PMID 17363375
Annotated as: Reactome R-HSA-6814122

The chaperonin complex TRiC/CCT is needed for the proper folding of all five G-protein beta subunits (Wells et al. 2006). TRiC/CCT cooperates with the phosducin-like protein PDCL (commonly known as PhLP or PhLP1), which interacts with both TRiC/CCT and G-protein beta subunits 1-5 (GNB1, GNB2, GNB3, GNB4, GNB5) (Dupre et al. 2007, Howlett et al. 2009). PDCL enables completion of G-protein beta folding by TRiC/CCT, promotes release of folded G-protein beta subunits 1-4 (GNB1, GNB2, GNB3, GNB4) from the chaperonin complex, and facilitates the formation of the heterodimeric G-protein beta:gamma complex between G-protein beta subunits 1-4 and G-protein gamma subunits 1-12 (Lukov et al. 2005, Lukov et al. 2006, Howlett et al. 2009, Lai et al. 2013, Plimpton et al. 2015, Xie et al. 2015). In the case of G-protein beta 5 (GNB5), PDCL stabilizes the interaction of GNB5 with the TRiC/CCT and promotes GNB5 folding, thus positively affecting formation of GNB5 dimers with RGS family proteins (Howlett et al. 2009, Lai et al. 2013, Tracy et al. 2015). However, over-expression of PDCL interferes with formation of GNB5:RGS dimers as PDCL and RGS proteins bind to the same regions of the GNB5 protein (Howlett et al. 2009).

Compartments: cytosol GO:0005829; plasma membrane GO:0005886

Species
- CCT/TRiC:ADP [cytosol] [cytosol]: symbol species_390455; Reactome R-HSA-390455; UniProt Q92526 CCT6B; UniProt Q99832 CCT7; CHEBI:456216; UniProt P49368 CCT3; UniProt P48643 CCT5; UniProt P50991 CCT4; UniProt P17987 TCP1. Derived from a Reactome Complex. Here is Reactomes nested structure for this complex: (Q92526, Q99832, 8x456216, P49368, P48643, P50991, P17987, P78371, P40227, P50990). Reactome uses a nested structure for complexes, which cannot be fully represented in SBML Level 3 Version 1 core
- p-S18,S19,S20,S25-PDCL:Partially folded GNB5:CCT/TRiC:ADP [cytosol] [cytosol]: symbol species_8850528; Reactome R-HSA-8850528; UniProt Q92526 CCT6B; UniProt Q99832 CCT7; CHEBI:456216; UniProt P49368 CCT3; UniProt O14775 GNB5; UniProt P48643 CCT5; UniProt P50991 CCT4. Derived from a Reactome Complex. Here is Reactomes nested structure for this complex: (Q92526, Q99832, 8x456216, P49368, O14775, P48643, P50991, P17987, P78371, P40227, P50990, Q13371). Reactome uses a nested structure for complexes, which cannot be fully represented in SBML Level 3 Version 1 core
- Partially folded G-protein beta subunit:CCT/TRiC:ADP [cytosol] [cytosol]: symbol species_8850538; Reactome R-HSA-8850538; UniProt P17987 TCP1; UniProt P78371 CCT2; UniProt P16520 GNB3; UniProt Q9HAV0 GNB4; UniProt Q92526 CCT6B; UniProt Q99832 CCT7; CHEBI:456216. Derived from a Reactome Complex. Here is Reactomes nested structure for this complex: (P17987, P78371, P16520, Q9HAV0, Q92526, Q99832, 8x456216, P49368, O14775, P48643, P62873, P50991, P40227, P50990, P62879). Reactome uses a nested structure for complexes, which cannot be fully represented in SBML Level 3 Version 1 core
- GNB5:(RGS7,RGS9,(RGS6,RGS11)) [plasma membrane] [plasma membrane]: symbol species_8850535; Reactome R-HSA-8850535; UniProt P49758 RGS6; UniProt O14775 GNB5; UniProt P49802 RGS7; UniProt O75916 RGS9; UniProt O94810 RGS11; Reactome R-MMU-8850535; Reactome R-RNO-8850535. Derived from a Reactome Complex. Here is Reactomes nested structure for this complex: (P49758, O14775, P49802, O75916, O94810). Reactome uses a nested structure for complexes, which cannot be fully represented in SBML Level 3 Version 1 core
- G-protein heterotrimer [plasma membrane] [plasma membrane]: symbol species_8850568; Reactome R-HSA-8850568; UniProt P61952 GNG11; UniProt O60262 GNG7; UniProt P29992 GNA11; UniProt P50148 GNAQ; UniProt P30679 GNA15; UniProt P50150 GNG4; UniProt P63218 GNG5. Derived from a Reactome Complex. Here is Reactomes nested structure for this complex: (P61952, O60262, P29992, P50148, P30679, P50150, P63218, P16520, Q9HAV0, P50151, O14610, O95837, P63211, Q9UK08, P62873, Q9P2W3, P63215, P59768, P62879, Q9UBI6). Reactome uses a nested structure for complexes, which cannot be fully represented in SBML Level 3 Version 1 core
- G-protein gamma subunit [plasma membrane] [plasma membrane]: symbol species_167442; Reactome R-HSA-167442; UniProt P50151 GNG10; UniProt O14610 GNGT2; UniProt P61952 GNG11; UniProt O60262 GNG7; UniProt P63211 GNGT1; UniProt Q9UK08 GNG8; UniProt P50150 GNG4. Derived from a Reactome CandidateSet. A list of entities, one or more of which might perform the given function
- p-S18,S19,S20,S25-PDCL:Partially folded G-protein beta subunit:CCT/TRiC:ADP [cytosol] [cytosol]: symbol species_6814234; Reactome R-HSA-6814234; UniProt P17987 TCP1; UniProt P78371 CCT2; UniProt P16520 GNB3; UniProt Q9HAV0 GNB4; UniProt Q92526 CCT6B; UniProt Q99832 CCT7; CHEBI:456216. Derived from a Reactome Complex. Here is Reactomes nested structure for this complex: (P17987, P78371, P16520, Q9HAV0, Q92526, Q99832, 8x456216, P49368, O14775, P48643, P62873, P50991, P40227, P50990, P62879, Q13371). Reactome uses a nested structure for complexes, which cannot be fully represented in SBML Level 3 Version 1 core
- G-protein alpha (q/11/14/15) [plasma membrane] [plasma membrane]: symbol species_167413; Reactome R-HSA-167413; UniProt O95837 GNA14; UniProt P29992 GNA11; UniProt P50148 GNAQ; UniProt P30679 GNA15; Reactome R-MMU-167413; Reactome R-RNO-167413; Reactome R-CFA-167413. Derived from a Reactome DefinedSet. This is a list of alternative entities, any of which can perform the given function
- Pi [cytosol] [cytosol]: symbol species_29372; CHEBI:43474; Reactome R-ALL-29372. Derived from a Reactome SimpleEntity. This is a small compound
- Unfolded G-protein beta subunit:CCT/TRiC:ATP [cytosol] [cytosol]: symbol species_8850545; Reactome R-HSA-8850545; UniProt P17987 TCP1; UniProt P78371 CCT2; UniProt P16520 GNB3; CHEBI:30616; UniProt Q9HAV0 GNB4; UniProt Q92526 CCT6B; UniProt Q99832 CCT7. Derived from a Reactome Complex. Here is Reactomes nested structure for this complex: (P17987, P78371, P16520, 8x30616, Q9HAV0, Q92526, Q99832, P49368, O14775, P48643, P62873, P50991, P40227, P50990, P62879). Reactome uses a nested structure for complexes, which cannot be fully represented in SBML Level 3 Version 1 core
- p-S18,S19,S20,S25-PDCL:G-protein beta 1-4:gamma complex [plasma membrane] [plasma membrane]: symbol species_8850558; Reactome R-HSA-8850558; UniProt P61952 GNG11; UniProt O60262 GNG7; UniProt P50150 GNG4; UniProt P16520 GNB3; UniProt P63218 GNG5; UniProt Q9HAV0 GNB4; UniProt P50151 GNG10. Derived from a Reactome Complex. Here is Reactomes nested structure for this complex: (P61952, O60262, P50150, P16520, P63218, Q9HAV0, P50151, O14610, P63211, Q9UK08, P62873, Q9P2W3, P63215, P59768, P62879, Q9UBI6, Q13371). Reactome uses a nested structure for complexes, which cannot be fully represented in SBML Level 3 Version 1 core
- p-S18,S19,S20,S25-PDCL:Partially folded G-protein beta 1-4:CCT/TRiC:ADP [cytosol] [cytosol]: symbol species_8850544; Reactome R-HSA-8850544; UniProt P17987 TCP1; UniProt P78371 CCT2; UniProt P16520 GNB3; UniProt Q9HAV0 GNB4; UniProt Q92526 CCT6B; UniProt Q99832 CCT7; CHEBI:456216. Derived from a Reactome Complex. Here is Reactomes nested structure for this complex: (P17987, P78371, P16520, Q9HAV0, Q92526, Q99832, 8x456216, P49368, P48643, P62873, P50991, P40227, P50990, P62879, Q13371). Reactome uses a nested structure for complexes, which cannot be fully represented in SBML Level 3 Version 1 core
- Unfolded G-protein beta subunit [cytosol] [cytosol]: symbol species_6814207; Reactome R-HSA-6814207; UniProt O14775 GNB5; UniProt P62873 GNB1; UniProt P16520 GNB3; UniProt P62879 GNB2; UniProt Q9HAV0 GNB4; Reactome R-MMU-6814207; Reactome R-RNO-6814207. Derived from a Reactome DefinedSet. This is a list of alternative entities, any of which can perform the given function
- RGS7,RGS9,(RGS6,RGS11) [plasma membrane] [plasma membrane]: symbol species_8850547; Reactome R-HSA-8850547; UniProt P49758 RGS6; UniProt P49802 RGS7; UniProt O75916 RGS9; UniProt O94810 RGS11; Reactome R-MMU-8850547; Reactome R-RNO-8850547; Reactome R-CFA-8850547. Derived from a Reactome CandidateSet. A list of entities, one or more of which might perform the given function
- ADP [cytosol] [cytosol]: symbol species_29370; CHEBI:456216; Reactome R-ALL-29370. Derived from a Reactome SimpleEntity. This is a small compound
- RGS7,RGS9,(RGS6,RGS11):GNB5:CCT/TRiC:ADP [plasma membrane] [plasma membrane]: symbol species_8850537; Reactome R-HSA-8850537; UniProt P49758 RGS6; UniProt P17987 TCP1; UniProt P78371 CCT2; UniProt O75916 RGS9; UniProt O94810 RGS11; UniProt Q92526 CCT6B; UniProt Q99832 CCT7. Derived from a Reactome Complex. Here is Reactomes nested structure for this complex: (P49758, P17987, P78371, O75916, O94810, Q92526, Q99832, 8x456216, P49368, O14775, P48643, P50991, P49802, P40227, P50990). Reactome uses a nested structure for complexes, which cannot be fully represented in SBML Level 3 Version 1 core
- ATP [cytosol] [cytosol]: symbol species_113592; CHEBI:30616; Reactome R-ALL-113592. Derived from a Reactome SimpleEntity. This is a small compound
- p-S18,S19,S20,S25-PDCL [cytosol] [cytosol]: symbol species_6814228; UniProt Q13371 PDCL; Reactome R-HSA-6814228; Reactome R-MMU-6814228; Reactome R-RNO-6814228; Reactome R-CFA-6814228; Reactome R-BTA-6814228; Reactome R-SSC-6814228; Reactome R-DRE-6814228. Derived from a Reactome EntityWithAccessionedSequence. This is a protein
- Unfolded G-protein beta subunit:CCT/TRiC:ADP [cytosol] [cytosol]: symbol species_6814211; Reactome R-HSA-6814211; UniProt P17987 TCP1; UniProt P78371 CCT2; UniProt P16520 GNB3; UniProt Q9HAV0 GNB4; UniProt Q92526 CCT6B; UniProt Q99832 CCT7; CHEBI:456216. Derived from a Reactome Complex. Here is Reactomes nested structure for this complex: (P17987, P78371, P16520, Q9HAV0, Q92526, Q99832, 8x456216, P49368, O14775, P48643, P62873, P50991, P40227, P50990, P62879). Reactome uses a nested structure for complexes, which cannot be fully represented in SBML Level 3 Version 1 core
- p-S18,S19,S20,S25-PDCL:G-protein beta 1-4 subunit [cytosol] [cytosol]: symbol species_6814420; Reactome R-HSA-6814420; UniProt P62873 GNB1; UniProt P16520 GNB3; UniProt P62879 GNB2; UniProt Q9HAV0 GNB4; UniProt Q13371 PDCL; Reactome R-MMU-6814420; Reactome R-RNO-6814420. Derived from a Reactome Complex. Here is Reactomes nested structure for this complex: (P62873, P16520, P62879, Q9HAV0, Q13371). Reactome uses a nested structure for complexes, which cannot be fully represented in SBML Level 3 Version 1 core
- Casein kinase II [cytosol] [cytosol]: symbol species_201711; Reactome R-HSA-201711; UniProt P68400 CSNK2A1; UniProt P19784 CSNK2A2; UniProt P67870 CSNK2B; Reactome R-MMU-201711; Reactome R-RNO-201711; Reactome R-CFA-201711; Reactome R-BTA-201711. Derived from a Reactome Complex. Here is Reactomes nested structure for this complex: (6xP68400, 6xP19784, 2xP67870). Reactome uses a nested structure for complexes, which cannot be fully represented in SBML Level 3 Version 1 core
- PDCL [cytosol] [cytosol]: symbol species_6813727; UniProt Q13371 PDCL; Reactome R-HSA-6813727; Reactome R-MMU-6813727; Reactome R-RNO-6813727; Reactome R-CFA-6813727; Reactome R-BTA-6813727; Reactome R-SSC-6813727; Reactome R-XTR-6813727. Derived from a Reactome EntityWithAccessionedSequence. This is a protein
- GNB5:CCT/TRiC:ADP [cytosol] [cytosol]: symbol species_8850533; Reactome R-HSA-8850533; UniProt Q92526 CCT6B; UniProt Q99832 CCT7; CHEBI:456216; UniProt P49368 CCT3; UniProt O14775 GNB5; UniProt P48643 CCT5; UniProt P50991 CCT4. Derived from a Reactome Complex. Here is Reactomes nested structure for this complex: (Q92526, Q99832, 8x456216, P49368, O14775, P48643, P50991, P17987, P78371, P40227, P50990). Reactome uses a nested structure for complexes, which cannot be fully represented in SBML Level 3 Version 1 core

Reactions
1. RGS proteins bind GNB5 and CCT/TRiC: RGS7,RGS9,(RGS6,RGS11) [plasma membrane] [plasma membrane] + GNB5:CCT/TRiC:ADP [cytosol] [cytosol] => RGS7,RGS9,(RGS6,RGS11):GNB5:CCT/TRiC:ADP [plasma membrane] [plasma membrane]
   Reactome R-HSA-8850529, PMID 19376773, PMID 25659125
   RGS proteins RGS7, RGS9 and, probably RGS6 and RGS11, bind to folded G-protein beta 5 subunit (GNB5) associated with the CCT/TRiC chaperonin. A RGS protein can associate with GNB5 and CCT/TRiC only after PDCL (PhLP1) is released as PDCL and RGS protein interact with overlapping regions of GNB5 (Howlett et al. 2009, Tracy et al. 2015).
2. ATP hydrolysis promotes folding of G-protein beta by TRiC/CCT: Unfolded G-protein beta subunit:CCT/TRiC:ATP [cytosol] [cytosol] => Partially folded G-protein beta subunit:CCT/TRiC:ADP [cytosol] [cytosol] + Pi [cytosol] [cytosol]
   Reactome R-HSA-6814120, PMID 25675501, PMID 16717095, PMID 15889144
   In an ATP-dependent process, G-beta reaches a near-native state in the folding cavity of TRiC, except that TRiC cannot mediate the folding of the seven-bladed beta propeller of the G-protein beta to a stable conformation (Plimpton et al. 2015).
3. G-protein alpha releases G-protein heterotrimer from PDCL : p-S18,S19,S20,S25-PDCL:G-protein beta 1-4:gamma complex [plasma membrane] [plasma membrane] + G-protein alpha (q/11/14/15) [plasma membrane] [plasma membrane] => p-S18,S19,S20,S25-PDCL [cytosol] [cytosol] + G-protein heterotrimer [plasma membrane] [plasma membrane]
   Reactome R-HSA-8850560, PMID 15889144, PMID 25675501
   G-protein alpha associates with G-protein beta:gamma dimers bound to PDCL (PhLP1), resulting in release of the G-protein heterotrimer from PDCL co-chaperone (Lukov et al. 2005, Plimpton et al. 2015).
4. ATP binds G-protein beta associated TRiC/CCT: ATP [cytosol] [cytosol] + Unfolded G-protein beta subunit:CCT/TRiC:ADP [cytosol] [cytosol] => Unfolded G-protein beta subunit:CCT/TRiC:ATP [cytosol] [cytosol] + ADP [cytosol] [cytosol]
   Reactome R-HSA-6814124, PMID 9153422
   Based on structural studies of the TRiC/CCT chaperonin complex, the exchange of ADP for ATP enables conformational change of the chaperonin complex needed for folding of substrate proteins. It is assumed that TRiC/CCT-mediated folding of the G-protein beta subunit follows this universal pattern of TRiC/CCT functioning (Melki et al. 1997).
5. PDCL promotes formation of G-beta:G-gamma heterodimers: p-S18,S19,S20,S25-PDCL:G-protein beta 1-4 subunit [cytosol] [cytosol] + G-protein gamma subunit [plasma membrane] [plasma membrane] => p-S18,S19,S20,S25-PDCL:G-protein beta 1-4:gamma complex [plasma membrane] [plasma membrane]
   Reactome R-HSA-6814418, PMID 16717095, PMID 15889144, PMID 23637185, PMID 25675501
   G-protein gamma subunit binds folded G-protein beta subunits 1-4 associated with PDCL (PhLP1) after release from TRiC/CCT, resulting in formation of the G-protein beta:gamma complex (Lukov et al. 2006, Plimpton et al. 2015). In Pdcl-depleted mouse rods, G-protein beta:gamma dimer formation is decreased 50-fold, leading to 10-fold reduction in light sensitivity (Lai et al. 2013).
6. CK2 phosphorylates PDCL: 4 ATP [cytosol] [cytosol] + PDCL [cytosol] [cytosol] => 4 ADP [cytosol] [cytosol] + p-S18,S19,S20,S25-PDCL [cytosol] [cytosol]
   catalyst: Casein kinase II [cytosol] [cytosol]
   Reactome R-HSA-6814409, GO:0004674, EC 2.7.11.1, EC 2.7.11.28, EC 2.7.11.29, EC 2.7.11.3, EC 2.7.11.9, PMID 16717095, PMID 15889144
   The casein kinase II (CK2) complex phosphorylates PDCL (PhLP1) at the N-terminal serine residues S18, S19, S20 and S25. The phosphorylation at S20 is the most critical for PDCL-mediated folding of the G-protein beta subunit (Lukov et al. 2005, Lukov et al. 2006).
7. PDCL binds G-protein beta and TRiC/CCT: Partially folded G-protein beta subunit:CCT/TRiC:ADP [cytosol] [cytosol] + p-S18,S19,S20,S25-PDCL [cytosol] [cytosol] => p-S18,S19,S20,S25-PDCL:Partially folded G-protein beta subunit:CCT/TRiC:ADP [cytosol] [cytosol]
   Reactome R-HSA-6814121, PMID 25675501, PMID 16717095, PMID 15889144
   PDCL (PhLP1), phosphorylated by the casein kinase II complex (CK2), simultaneously binds to the unfolded G-protein beta subunit and the TRiC/CCT chaperonin (Lukov et al. 2005, Lukov et al. 2006, Plimpton et al. 2015). Phosphorylation is not a prerequisite for PDCL binding to TRiC/CCT and the unfolded G-protein beta, but is necessary for PDCL-mediated release of folded G-protein beta from TRiC/CCT (Lukov et al. 2006).
8. PDCL releases folded G-beta from TRiC/CCT: p-S18,S19,S20,S25-PDCL:Partially folded G-protein beta 1-4:CCT/TRiC:ADP [cytosol] [cytosol] => CCT/TRiC:ADP [cytosol] [cytosol] + p-S18,S19,S20,S25-PDCL:G-protein beta 1-4 subunit [cytosol] [cytosol]
   Reactome R-HSA-8850527, PMID 16717095, PMID 15889144, PMID 19376773, PMID 25675501
   PDCL (PhLP1) enables completion of folding of G-protein beta subunits 1-4 (GNB1, GNB2, GNB3 and GNB4) by the TRiC/CCT chaperonin, resulting in the release of dimers of PDCL and folded G-protein beta 1-4 (Lukov et al. 2005, Lukov et al. 2006, Howlett et al. 2009, Plimpton et al. 2015).
9. Release of GNB5:RGS dimers from CCT/TRiC: RGS7,RGS9,(RGS6,RGS11):GNB5:CCT/TRiC:ADP [plasma membrane] [plasma membrane] => CCT/TRiC:ADP [cytosol] [cytosol] + GNB5:(RGS7,RGS9,(RGS6,RGS11)) [plasma membrane] [plasma membrane]
   Reactome R-HSA-8850539, PMID 19376773, PMID 25659125
   Dimers of folded G-protein beta 5 subunit (GNB5) and a RGS protein RGS7, RSG9, and probably RGS6 or RGS11, are released from the CCT/TRiC chaperonin complex (Howlett et al. 2009, Tracy et al. 2015).
10. TRiC/CCT binds unfolded G-protein beta subunit: Unfolded G-protein beta subunit [cytosol] [cytosol] + CCT/TRiC:ADP [cytosol] [cytosol] => Unfolded G-protein beta subunit:CCT/TRiC:ADP [cytosol] [cytosol]
   Reactome R-HSA-6814119, PMID 25675501, PMID 16702223
   The TRiC/CCT chaperonin complex binds nascent, unfolded, G-protein beta subunit (GNB1, GNB2, GNB3, GNB4 or GNB5) (Wells et al. 2006). G-beta reaches a near-native state in the folding cavity of TRiC, except that TRiC cannot mediate the folding of the seven-bladed beta propeller of the G-protein beta to a stable conformation (Plimpton et al. 2015).
11. PDCL promotes G-protein beta 5 folding: p-S18,S19,S20,S25-PDCL:Partially folded GNB5:CCT/TRiC:ADP [cytosol] [cytosol] => p-S18,S19,S20,S25-PDCL [cytosol] [cytosol] + GNB5:CCT/TRiC:ADP [cytosol] [cytosol]
   Reactome R-HSA-8850534, PMID 19376773
   PDCL (PhLP1) increases stability of the G-protein beta 5 subunit (GNB5), presumably by assisting with the proper folding of GNB5, but does not release folded GNB5 from the TRiC/CCT chaperonin (Howlett et al. 2009).